A human gene variant entry

Variations
mutations; OmimVar: 617659

Networks
Lipoic acid metabolism (nt06032)

Diseases
Neonatal severe encephalopathy with lactic acidosis and brain abnormalities (H02518)

The variant described above: LIPT2 deficiency
KEGG variant 387787v1, Homo sapiens
Type: Loss of function
Gene: LIPT2  octanoyl-[acyl-carrier-protein]:protein N-octanoyltransferase LIPT2, mitochondrial isoform 1 precursor

References
Habarou F et al. Biallelic Mutations in LIPT2 Cause a Mitochondrial Lipoylation Defect Associated with Severe Neonatal Encephalopathy. Am J Hum Genet 101:283-290 (2017) doi:10.1016/j.ajhg.2017.07.001
